MNXR170602: albendazole monooxygenase (sufoxide-forming)

Reaction: reduced [NADPH--hemoprotein reductase] (MNXM1090405) + fenbendazole (MNXM1100803) + O2 (MNXM735438) = oxidized [NADPH--hemoprotein reductase] (MNXM1090406) + fenbendazole S-oxide (MNXM1100592) + H2O (WATER)
Not balanced or not checked.
Compounds:
- reduced [NADPH--hemoprotein reductase] (MNXM1090405; rheaG:11964)
- fenbendazole (MNXM1100803; chebi:77092), C15H13N3O2S, charge 0, SMILES COC(=O)NC1=NC2=C(C=CC(SC3=CC=CC=C3)=C2)N1
- O2 (MNXM735438; chebi:15379), O2, charge 0, SMILES O=O
- oxidized [NADPH--hemoprotein reductase] (MNXM1090406; rheaG:11965)
- fenbendazole S-oxide (MNXM1100592; chebi:35812), C15H13N3O3S, charge 0, SMILES COC(=O)NC1=NC2=CC(S(=O)C3=CC=CC=C3)=CC=C2N1
- H2O (WATER; mnx:WATER), H2O, charge 0, SMILES [H]O[H]
EC numbers: 1.14.14.73 (albendazole monooxygenase (sufoxide-forming))

The same reaction in each source database:
- Rhea 55928: fenbendazole + reduced [NADPH--hemoprotein reductase] + O2 = fenbendazole S-oxide + oxidized [NADPH--hemoprotein reductase] + H2O + H(+)
